Complex: GPR68-LPAR1 complex
Species: Homo sapiens
Database: CORUM
Synonyms: OGR1-LPAR1 complex
Functions: G protein-coupled receptor signaling pathway; lysophosphatidic acid receptor activity
Cell line: HEK293 cells
Purification: beta galactosidase complementation
Reference: PMID 17023202

Subunits (2):
- GPR68 (G protein-coupled receptor 68): Ovarian cancer G-protein coupled receptor 1
- LPAR1 (lysophosphatidic acid receptor 1): Lysophosphatidic acid receptor 1
